# Dehydrovomifoliol
KEGG compound C02533
Also called: (6S)-6-Hydroxy-3-oxo-alpha-ionone

[Properties]
* Formula: C13H18O3
* Exact mass: 222.1256
* Mol weight: 222.28

[Reactions]
* (6S,9R)-Vomifoliol + NAD+ <=> Dehydrovomifoliol + NADH + H+ (R04412, EC 1.1.1.221)

[Classification]
* Lipids > PR  Prenol lipids > PR01 Isoprenoids > PR0103 C15 isoprenoids (sesquiterpenes) > PR010305 Cyclofarnesane sesquiterpenoids

[Cross-references]
* CAS: 15764-81-5
* PubChem: 5540
* LIPIDMAPS: LMPR0103050009
* KNApSAcK: C00029298
* NIKKAJI: J14.882B
